Diltiazem
Canis lupus familiaris, Comparative Toxicogenomics Database, MeSH D004110

Effects on cell and tissue processes:
- Diltiazem inhibits the reaction [Desoxycorticosterone results in increased regulation of blood pressure], in Cardiovascular System (PMID 3051998)
- Diltiazem results in decreased regulation of blood pressure, in Cardiovascular System (PMID 7511732)
- Diltiazem results in decreased regulation of blood pressure, in Blood Vessels (PMID 1928882, 3500100)
- [Propranolol co-treated with Diltiazem] results in decreased regulation of blood pressure, in Cardiovascular System (PMID 3813074)
- [Atropine co-treated with Propranolol] inhibits the reaction [Diltiazem results in increased regulation of heart rate], in Heart (PMID 6831652)
- Diltiazem inhibits the reaction [Norepinephrine results in increased regulation of heart rate], in Heart (PMID 3791353)
- Diltiazem results in decreased regulation of heart rate, in Heart (PMID 1959064, 6831652, 7511732)
- Diltiazem results in decreased regulation of heart rate, in Blood Vessels (PMID 3500100)
- Diltiazem results in increased regulation of heart rate, in Heart (PMID 1928882, 3969856, 6690104)
- [Propranolol co-treated with Diltiazem] results in decreased regulation of heart rate, in Heart (PMID 3813074)
- Diltiazem inhibits the reaction [Adenosine Triphosphate results in increased vasoconstriction], in Mesenteric Arteries (PMID 3753099)
- Diltiazem inhibits the reaction [Angiotensin II results in increased vasoconstriction], in Kidney, Blood Vessels (PMID 3051998)
- Diltiazem inhibits the reaction [Contrast Media results in increased vasoconstriction], in Kidney (PMID 2240059)
- Diltiazem inhibits the reaction [Norepinephrine results in increased vasoconstriction], in Kidney, Blood Vessels (PMID 3051998)
- Diltiazem inhibits the reaction [Norepinephrine results in increased vasoconstriction], in Lung, Veins (PMID 2724676)
- Diltiazem inhibits the reaction [Potassium Chloride results in increased vasoconstriction], in Coronary Vessels, Arteries (PMID 2450235)
- Diltiazem inhibits the reaction [Potassium Chloride results in increased vasoconstriction], in Optic Nerve, Arteries (PMID 2888679)
- Diltiazem inhibits the reaction [Potassium Chloride results in increased vasoconstriction], in Coronary Vessels (PMID 6831652)
- Diltiazem inhibits the reaction [Potassium Chloride results in increased vasoconstriction], in Mesenteric Arteries (PMID 3753099)
- Diltiazem results in decreased vasoconstriction, in Lung, Blood Vessels (PMID 15236029)
- Diltiazem results in increased vasodilation, in Blood Vessels (PMID 1928882)
- Diltiazem results in increased vasodilation, in Coronary Vessels (PMID 6831652)
